Organism: Cunninghamella elegans

Sub-pathway: pyruvate from D-glyceraldehyde 3-phosphate
Step 4 of 5: Enolase, UniProt O74286, EC 4.2.1.11
  (2R)-2-phosphoglycerate = phosphoenolpyruvate + H2O [RHEA:10164]
  Cofactors: Mg(2+)
  Location: Cytoplasm

Pathway: glycolysis (carbohydrate degradation) in Cunninghamella elegans.
